Complex: MYCN-MAX transcriptional activator complex
Organism: Homo sapiens
Complex Portal accession: CPX-2231

Proto-oncogenic transcriptional activator recognizing E box hexanucleotides containing the DNA consensus sequence CACGTG within gene promoters. The MYCN-MAX heterodimer upregulates gene transcription by interaction with TATA binding protein (TBP, P20226), which in turn upregulates RNA polymerase transcription of the gene. Role in cellular proliferation and division.

Properties: On binding to its obligatory partner MAX, a bHLHZip protein, the C-terminal domain of the intrinsically disordered protein MYCN forms an ordered alpha-helical structure that extends into a left-handed coiled coil formed by the two leucine zipper motifs. This stable four-helix bundle binds to specific DNA sequences, such as CACGTG E-box motifs. Dimerization is driven by the leucine zipper and the HLH motifs, while the basic regions interact with DNA.

Gene Ontology: nucleus (GO:0005634); DNA-binding transcription factor activity (GO:0003700); positive regulation of DNA-templated transcription (GO:0045893); E-box binding (GO:0070888); Myc-Max complex (GO:0071943)

Components:
1. MYCN (N-myc proto-oncogene protein, UniProt P04198)
2. MAX (Protein max, UniProt P61244)

Evidence: physical interaction evidence used in manual assertion (ECO:0000353); intact:EBI-878426
References: PMID 24384812, PMID 10597290